# sodium-coupled neutral amino acid transporter 4
Class: transporter
Family: System A-like transporters
Genes: human SLC38A4; mouse Slc38a4; rat Slc38a4

Ligands:
- [14C]alanine (non-selective; human)
- [14C]glycine (non-selective; human)
- [3H]alanine (non-selective; human)
- [3H]glycine (non-selective; human)